Causal activity model. Organism: Homo sapiens.

1. ubiquitin protein ligase activity, enabled by STUB1 [direct assay: PMID 24043303]
   input: SIRT6 [PMID 24043303]
   occurs in: nucleus [PMID 23973223]
   part of: protein monoubiquitination (part of protein stabilization) [PMID 24043303]
   directly positively regulates (+) step 2 (SIRT6 histone deacetylase activity, NAD-dependent)

2. histone deacetylase activity, NAD-dependent, enabled by SIRT6 [direct assay: PMID 24043303]
   occurs in: nucleus [PMID 26456828]
   part of: negative regulation of transcription by RNA polymerase II [PMID 24043303]

Gene products: SIRT6, STUB1

Model: Ubiquitination and stablization of SIRT6 by STUB1/CHIP (Human)